Curated chemical-gene interactions, Comparative Toxicogenomics Database
Organism: Homo sapiens

The compound affects the activity of protein:
- TP53 (PMID 35435491)

Effects on cell and tissue processes:
- the compound metabolite affects ATP biosynthetic process, in HCT116 Cells (PMID 35435491)

Compound: Diphenoxylate (MeSH D004157)
